MNXR131161: 4-hydroxyacetophenone monooxygenase

Reaction: Unknown (MNXM1104963) + NADP(+) (MNXM5) + H2O (WATER) = 2-Acetylpyridine (MNXM116629) + O2 (MNXM735438) + NADPH (MNXM738702)
Not balanced or not checked.
Compounds:
- Unknown (MNXM1104963; sabiorkM:7)
- NADP(+) (MNXM5; chebi:58349), C21H25N7O17P3, charge -3, SMILES NC(=O)C1=CC=C[N+]([C@@H]2O[C@H](COP(=O)([O-])OP(=O)([O-])OC[C@H]3O[C@@H](N4C=NC5=C4N=CN=C5N)[C@H](OP(=O)([O-])[O-])[C@@H]3O)[C@@H](O)[C@H]2O)=C1
- H2O (WATER; mnx:WATER), H2O, charge 0, SMILES [H]O[H]
- 2-Acetylpyridine (MNXM116629; chebi:193619), C7H7NO, charge 0, SMILES CC(=O)C1=NC=CC=C1
- O2 (MNXM735438; chebi:15379), O2, charge 0, SMILES O=O
- NADPH (MNXM738702; chebi:57783), C21H26N7O17P3, charge -4, SMILES NC(=O)C1=CN([C@@H]2O[C@H](COP(=O)([O-])OP(=O)([O-])OC[C@H]3O[C@@H](N4C=NC5=C4N=CN=C5N)[C@H](OP(=O)([O-])[O-])[C@@H]3O)[C@@H](O)[C@H]2O)C=CC1
EC numbers: 1.14.13.84 (4-hydroxyacetophenone monooxygenase)

The same reaction in each source database:
- SABIO-RK 12212: H+ + NADPH + O2 + 2-Acetylpyridine = Unknown + H2O + NADP+
